A drug

Properties
Formula: C23H24ClN4O4S. Na
Exact mass: 510.1104
Mol weight: 510.97

Efficacy
Antidiabetic, Hypoglycemic

The drug described above: Glicetanile sodium (USAN)
KEGG drug D02432
Also called: Glydanile

Comment
sulfonamide derivative

Cross-references
CAS: 24428-71-5
PubChem: 7849490
LigandBox: D02432
